Ortholog: L-tryptophan isonitrile synthase
KEGG ortholog K22953
Symbol: ambI1
EC: 4.1.99.25
